Organism: Nitratiruptor sp. (strain SB155-2)

Member: S-adenosylmethionine:tRNA ribosyltransferase-isomerase, gene queA (NIS_1146), UniProt A6Q446, EC 2.4.99.17
  7-aminomethyl-7-carbaguanosine(34) in tRNA + S-adenosyl-L-methionine = epoxyqueuosine(34) in tRNA + adenine + L-methionine + 2 H(+) [RHEA:32155]
  Location: Cytoplasm
  Function: Transfers and isomerizes the ribose moiety from AdoMet to the 7-aminomethyl group of 7-deazaguanine (preQ1-tRNA) to give epoxyqueuosine (oQ-tRNA).
  Evidence for the pathway: by sequence model
Member: NADPH-dependent 7-cyano-7-deazaguanine reductase, gene queF (NIS_0005), UniProt A6Q0W4, EC 1.7.1.13
  7-aminomethyl-7-carbaguanine + 2 NADP(+) = 7-cyano-7-carbaguanine + 2 NADPH + 3 H(+) [RHEA:13409]
  Location: Cytoplasm
  Evidence for the pathway: by sequence model
Member: Queuine tRNA-ribosyltransferase, gene tgt (NIS_1085), UniProt A6Q3Y5, EC 2.4.2.29
  7-aminomethyl-7-carbaguanine + guanosine(34) in tRNA = 7-aminomethyl-7-carbaguanosine(34) in tRNA + guanine [RHEA:24104]
  Cofactors: Zn(2+)
  Evidence for the pathway: by sequence model

Pathway: tRNA-queuosine biosynthesis (trna modification) in Nitratiruptor sp. (strain SB155-2).
